Candidate Homo sapiens genes, from OCR of the figure and alias matching: RRM1, PTEN, CDH2

Caption: RRM1 regulates the proliferation and invasion through dNTP pool level, Ras/Raf/MAPK signal pathway. Also, it could induce the expression of PTEN and set impact on the EMT (Epithelial-to-Mesenchymal Transition) .
Paper: Ribonucleotide Reductase Large Subunit M1 Predicts Poor Survival Due to Modulation of Proliferative and Invasive Ability of Gastric Cancer. Qinchuan Wang, et al. PLoS One. 2013;8(7):e70191. PMC3726373, Figure 5
Pathway figure: Ribonucleotide Reductase Large Subunit M1 Predicts Poor Survival Due to Modulation of Proliferative and Invasive Ability of Gastric Cancer
